# Apoptosome-procaspase 9 complex

Organism: Homo sapiens

## Reactions it takes part in
akt murine thymoma viral oncogene homolog 1 => Bcl2-associated agonist of cell death + Apoptosome-procaspase 9 complex + SMAD3-SMAD4-FOXO4 complex + Inhibitor of nuclear factor kappa-B kinase subunit alpha

## Regulation
akt murine thymoma viral oncogene homolog 1 inhibits (-) Apoptosome-procaspase 9 complex

## Subunits
Apoptotic protease-activating factor 1 (APAF1, UniProt O14727). Oligomeric Apaf-1 mediates the cytochrome c-dependent autocatalytic activation of pro-caspase-9 (Apaf-3), leading to the activation of caspase-3 and apoptosis. This activation requires ATP. Isoform 6 is less effective in inducing apoptosis.
Caspase-9 (CASP9, UniProt P55211), EC 3.4.22.62. Involved in the activation cascade of caspases responsible for apoptosis execution. Binding of caspase-9 to Apaf-1 leads to activation of the protease which then cleaves and activates caspase-3. Promotes DNA damage-induced apoptosis in a ABL1/c-Abl-dependent manner. Proteolytically cleaves poly(ADP-ribose) polymerase (PARP).
Cytochrome c (CYCS, UniProt P99999). Plays a role in apoptosis. Suppression of the anti- apoptotic members or activation of the pro-apoptotic members of the Bcl-2 family leads to altered mitochondrial membrane permeability resulting in release of cytochrome c into the cytosol. Binding of cytochrome c to Apaf-1 triggers the activation of caspase-9, which then accelerates apoptosis by activating other caspases